Pathway figure: An Integrative in silico Drug Repurposing Approach for Identification of Potential Inhibitors of SARS‐CoV‐2 Main Protease
Paper: An Integrative in silico Drug Repurposing Approach for Identification of Potential Inhibitors of SARS‐CoV‐2 Main Protease. Nemanja Djokovic, et al. Mol Inform. 2021 May;40(5):2000187. PMC8250230, F5
Candidate Homo sapiens genes, from OCR of the figure and alias matching: IL6, CCL2, CXCL8, CCL3, IL1B, CFP, ACE2, AR

Caption: (A) Five hub genes obtained for genes connected with drugs that might be used in COVID‐19 treatment. Colour of the nodes represents the intensity of correlation with yellow being the lowest and red the highest (Cytohubba Cytoscape plug‐in+MCC method), (B) Tight network of genes connected with candidate drugs for COVID‐19 treatment, together with 20 related genes (GeneMANIA Cytoscape plug‐in). Colour legend: co‐expression – purple; co‐localization – blue; physical interaction‐red; pathway – light blue; predicted – orange.
